Workflow of gene-level models
Cancer prognosis prediction using somatic point mutation and copy number variation data: a comparison of gene-level and pathway-based models. Xingyu Zheng, et al. BMC Bioinformatics. 2020;21:467. PMC7574407, Fig. 1

Workflow of gene-level models. In the 5 boxes are 5 intersected sets we achieved after filtering. “All” represents all the genes in the data, “Path” represents all the genes in the pathway collection, “COSM” represents all the genes in the COSMIC database, “Cox” represents all the genes which have significant p value in the univariable Cox model. The gene subsets represented by the 2 boxes after the dashed arrows were only applied to SPM data. 5-fold cross validation is conducted and for each training set, Cox Lasso is fitted. The estimated Cox model is applied to the test set to assess predictive performance. Unpenalized Cox models are also fitted, with the average value of lambda as the regularization parameter, to obtain non-shrunken coefficient estimates and p values
